Chondrodysplasia Punctata II, X-Linked Dominant (CDPX2) (SMP0000388, PW000098)

Organism: Homo sapiens
Category: Metabolite Pathway / Disease

Reactions and transport
1. 2 Acetyl-CoA <=> Acetoacetyl-CoA + Coenzyme A; catalyst: Acetyl-CoA acetyltransferase, cytosolic (ACAT2); EC 2.3.1.9; in Cytoplasm
2. Water + Acetoacetyl-CoA + Acetyl-CoA => 3-Hydroxy-3-methylglutaryl-CoA + Coenzyme A; in Cytoplasm
3. 3-Hydroxy-3-methylglutaryl-CoA + NADPH => NADP + Mevalonic acid + Coenzyme A; catalyst: 3-hydroxy-3-methylglutaryl-coenzyme A reductase (HMGCR); EC 1.1.1.34; in Endoplasmic Reticulum
4. Adenosine triphosphate + Mevalonic acid => Mevalonic acid-5P + Adenosine diphosphate; catalyst: Mevalonate kinase (MVK); EC 2.7.1.36; in Cytoplasm
5. Adenosine triphosphate + Mevalonic acid-5P => (S)-5-Diphosphomevalonic acid + Adenosine diphosphate; catalyst: Phosphomevalonate kinase (PMVK); EC 2.7.4.2; in Peroxisome
6. Adenosine triphosphate + (S)-5-Diphosphomevalonic acid => Carbon dioxide + Isopentenyl pyrophosphate + Adenosine diphosphate + Phosphate; catalyst: Diphosphomevalonate decarboxylase (MVD); EC 4.1.1.33; in Cytoplasm
7. Isopentenyl pyrophosphate <=> Dimethylallylpyrophosphate; catalyst: Isopentenyl-diphosphate Delta-isomerase 1 (IDI1); EC 5.3.3.2; in Peroxisome
8. Dimethylallylpyrophosphate + Isopentenyl pyrophosphate => Geranyl-PP + Pyrophosphate; catalyst: Farnesyl pyrophosphate synthase (FDPS), Geranylgeranyl pyrophosphate synthase (GGPS1); in Cytoplasm
9. Isopentenyl pyrophosphate + Geranyl-PP => Farnesyl pyrophosphate + Pyrophosphate; catalyst: Geranylgeranyl pyrophosphate synthase (GGPS1), Farnesyl pyrophosphate synthase (FDPS); in Cytoplasm
10. 2 Farnesyl pyrophosphate + NADPH => Squalene + 2 Pyrophosphate + NADP; catalyst: Squalene synthase (FDFT1); EC 2.5.1.21; in Endoplasmic Reticulum Membrane
11. Oxygen + Squalene + NADPH => Water + (S)-2,3-Epoxysqualene + NADP; catalyst: Squalene monooxygenase (SQLE); EC 1.14.13.132; in Endoplasmic Reticulum Membrane
12. (S)-2,3-Epoxysqualene => Lanosterol; catalyst: Lanosterol synthase (LSS); EC 5.4.99.7; in Cytoplasm
13. Lanosterol + NADPH <=> 24,25-Dihydrolanosterol + NADP; catalyst: Delta(24)-sterol reductase (DHCR24); EC 1.3.1.72; in Endoplasmic Reticulum Membrane
14. Lanosterol + 3 Oxygen + 3 NADPH => 4 Water + Formic acid + 4,4-Dimethylcholesta-8,14,24-trienol + 3 NADP; catalyst: Lanosterol 14-alpha demethylase (CYP51A1); EC 1.14.13.70; in Endoplasmic Reticulum Membrane
15. NADPH + 4,4-Dimethylcholesta-8,14,24-trienol => 4,4-Dimethyl-5a-cholesta-8,24-dien-3-b-ol + NADP; catalyst: Delta(14)-sterol reductase (TM7SF2); EC 1.3.1.70; in Endoplasmic Reticulum Membrane
16. 4,4-Dimethyl-5a-cholesta-8,24-dien-3-b-ol + 3 Oxygen + 3 NADPH => 4 Water + 4a-Methylzymosterol-4-carboxylic acid + 3 NADP; catalyst: Methylsterol monooxygenase 1 (MSMO1); EC 1.14.13.72; in Endoplasmic Reticulum Membrane
17. 4a-Methylzymosterol-4-carboxylic acid + NADP => Carbon dioxide + NADPH + 3-Keto-4-methylzymosterol; catalyst: Sterol-4-alpha-carboxylate 3-dehydrogenase, decarboxylating (NSDHL); EC 1.1.1.170; in Endoplasmic Reticulum Membrane
18. NADPH + 3-Keto-4-methylzymosterol => 4a-Methylzymosterol + NADP; catalyst: 3-keto-steroid reductase (HSD17B7); in Endoplasmic Reticulum Membrane
19. 4a-Methylzymosterol => Zymosterol intermediate 2; spontaneous; in Cytoplasm
20. Zymosterol intermediate 2 + NADPH => 5a-Cholest-8-en-3b-ol + NADP; catalyst: Delta(24)-sterol reductase (DHCR24); EC 1.3.1.72; in Endoplasmic Reticulum Membrane
21. Zymosterol intermediate 2 => 5a-Cholesta-7,24-dien-3b-ol; catalyst: 3-beta-hydroxysteroid-Delta(8),Delta(7)-isomerase (EBP); EC 5.3.3.5; in Endoplasmic Reticulum Membrane
22. 5a-Cholesta-7,24-dien-3b-ol + NADPH <=> Lathosterol + NADP; catalyst: Delta(24)-sterol reductase (DHCR24); EC 1.3.1.72; in Endoplasmic Reticulum Membrane
23. Oxygen + Lathosterol + NADPH <=> 2 Water + 7-Dehydrocholesterol + NADP; catalyst: Lathosterol oxidase (SC5D); EC 1.14.21.6; in Endoplasmic Reticulum Membrane
24. 7-Dehydrocholesterol => Vitamin D3; spontaneous; in Cytoplasm
25. 7-Dehydrocholesterol => 8-Dehydrocholesterol; spontaneous; in Cytoplasm
26. NADPH + 7-Dehydrocholesterol => Cholesterol + NADP; catalyst: 3-beta-hydroxysteroid-Delta(8),Delta(7)-isomerase (EBP); EC 5.3.3.5; in Endoplasmic Reticulum Membrane
27. Cholesterol + Fatty acid => Water + Cholesterol Ester; catalyst: Sterol O-acyltransferase 1 (SOAT1) in Peroxisome, Lysosomal acid lipase/cholesteryl ester hydrolase (LIPA); EC 3.1.1.13; in Lysosome
28. Lathosterol => 5a-Cholest-8-en-3b-ol; catalyst: 3-beta-hydroxysteroid-Delta(8),Delta(7)-isomerase (EBP); EC 5.3.3.5; in Endoplasmic Reticulum Membrane
29. 5a-Cholesta-7,24-dien-3b-ol => 7-Dehydrodesmosterol; in Cytoplasm
30. 7-Dehydrodesmosterol + NADPH <=> 7-Dehydrocholesterol + NADP; catalyst: Delta(24)-sterol reductase (DHCR24); EC 1.3.1.72; in Endoplasmic Reticulum Membrane
31. 7-Dehydrodesmosterol => Desmosterol; in Cytoplasm
32. Desmosterol + NADPH <=> Cholesterol + NADP; catalyst: Delta(24)-sterol reductase (DHCR24); EC 1.3.1.72; in Endoplasmic Reticulum Membrane
33. 4,4-Dimethyl-5a-cholesta-8,24-dien-3-b-ol + NADPH => 4,4-Dimethyl-5a-cholesta-8-en-3b-ol + NADP; catalyst: Delta(24)-sterol reductase (DHCR24); EC 1.3.1.72; in Endoplasmic Reticulum Membrane

Linked pathways
Butyrate Metabolism (SMP0000073) via Acetoacetyl-CoA; Valine, Leucine, and Isoleucine Degradation (SMP0000032) via Acetyl-CoA; Bile Acid Biosynthesis (SMP0000035) via Cholesterol; Fatty Acid Metabolism (SMP0000051) via Acetyl-CoA; Tryptophan Metabolism (SMP0000063) via Acetyl-CoA; Pyruvate Metabolism (SMP0000060) via Acetoacetyl-CoA, Acetyl-CoA; Steroidogenesis (SMP0000130) via Cholesterol

Proteins
Squalene monooxygenase (SQLE, Q14534); Lysosomal acid lipase/cholesteryl ester hydrolase (LIPA, P38571); Sterol O-acyltransferase 1 (SOAT1, P35610); Acetyl-CoA acetyltransferase, cytosolic (ACAT2, Q9BWD1); Lanosterol 14-alpha demethylase (CYP51A1, Q16850); Sterol-4-alpha-carboxylate 3-dehydrogenase, decarboxylating (NSDHL, Q15738); Squalene synthase (FDFT1, P37268); Methylsterol monooxygenase 1 (MSMO1, Q15800); Delta(14)-sterol reductase (TM7SF2, O76062); Lathosterol oxidase (SC5D, O75845); Lanosterol synthase (LSS, P48449); 3-keto-steroid reductase (HSD17B7, P56937); Farnesyl pyrophosphate synthase (FDPS, P14324); Geranylgeranyl pyrophosphate synthase (GGPS1, O95749); Mevalonate kinase (MVK, Q03426); Isopentenyl-diphosphate Delta-isomerase 1 (IDI1, Q13907); 3-beta-hydroxysteroid-Delta(8),Delta(7)-isomerase (EBP, Q15125); Delta(24)-sterol reductase (DHCR24, Q15392); Phosphomevalonate kinase (PMVK, Q15126); Diphosphomevalonate decarboxylase (MVD, P53602); 3-hydroxy-3-methylglutaryl-coenzyme A reductase (HMGCR, P04035)

Metabolites
(S)-2,3-Epoxysqualene; (S)-5-Diphosphomevalonic acid; 24,25-Dihydrolanosterol; 3-Hydroxy-3-methylglutaryl-CoA; 3-Keto-4-methylzymosterol; 4,4-Dimethyl-5a-cholesta-8,24-dien-3-b-ol; 4,4-Dimethyl-5a-cholesta-8-en-3b-ol; 4,4-Dimethylcholesta-8,14,24-trienol; 4a-Methylzymosterol; 4a-Methylzymosterol-4-carboxylic acid; 5a-Cholest-8-en-3b-ol; 5a-Cholesta-7,24-dien-3b-ol; 7-Dehydrocholesterol; 7-Dehydrodesmosterol; 8-Dehydrocholesterol; Acetoacetyl-CoA; Acetyl-CoA; Adenosine diphosphate; Adenosine triphosphate; Carbon dioxide; Cholesterol; Cholesterol Ester; Coenzyme A; Desmosterol; Dimethylallylpyrophosphate; Farnesyl pyrophosphate; Fatty acid; Formic acid; Geranyl-PP; Isopentenyl pyrophosphate; Lanosterol; Lathosterol; Mevalonic acid; Mevalonic acid-5P; NADP; NADPH; Oxygen; Phosphate; Pyrophosphate; Squalene; Vitamin D3; Water; Zymosterol intermediate 2

Summary
Chondrodysplasia Punctata 2, X Linked Dominant (CDPX2; CPDXD; CPXD; Conradi-Hunermann Syndrome; Happle Syndrome; Conradi-Hunermann-Happle Syndrome is caused by a mutation in the gene encoding delta(8)-delta(7) sterol isomerase emopamil-binding protein (EBP). EBP contains the code for the enzyme 3-beta-hydroxysteroid-Delta(8),Delta(7)-isomerase, which normally catalyzes the conversion of Delta(8)-sterols to their corresponding Delta(7)-isomers. A defect in this enzyme causes accumulation of 8-dehydrocholesterol and 8(9)cholestenol in the plasma. Symptoms include alopecia, dysmorphism, hyperkeratosis, ichthyosis, kyphoscoliosis, limb abnormalities and deformities, and mental retardation.

References
PMID 18573709, PMID 10391219, PMID 12668600, PMID 7677157, PMID 18399064, PMID 12602122, PMID 7911016, PMID 14702039